Candidate Homo sapiens genes, from OCR of the figure and alias matching: CYP46A1, CYP27A1, CYP39A1, HSD3B7, CYP7B1, CYP8B1, AKR1C4, ABCD3, SLC27A5, ACOX2, AMACR, HSD17B4, MICE, BAAT, GCA
Candidate Mus musculus genes, from OCR of the figure and alias matching: Cyp46a1, Cyp27a1, Cyp39a1, Hsd3b7, Cyp7b1, Cyp8b1, Abcd3, Slc27a5, Acox2, Amacr, Hsd17b4, Cyp2c70, Baat, Gca, Bmca

Caption: Bile acid synthesis pathways. In the liver, cholesterol is catabolized to bile acids by two pathways involving ~17 enzymes. The classic bile acid synthesis pathway is initiated by CYP7A1 in the liver, and the alternative bile acid synthesis pathway is initiated by CYP27A1 in the liver, macrophages, and adrenal glands, and CYP46A1 in the brain. Key enzymes involved in steroid ring modification, peroxisomal β-oxidation, cleavage of the steroid side chain, and bile acid conjugation are shown. In humans, CA and CDCA are the primary bile acids synthesized in the liver. In mice, Cyp2c70 converts CDCA to α- and β-MCA. In the intestine, primary bile acids undergo biotransformation. Conjugated bile acids are deconjugated by gut bacteria BSH, then bacteria 7α-dehydroxylase converts CA and CDCA to DCA and LCA, respectively. In human intestine, a small amount of CDCA can be converted to UDCA by 7β-HSDH. In mice, Cyp2c70 can also convert UDCA to β-MCA. The location of the hydroxyl group in each of the primary and secondary bile acids are indicated. Abbreviations: 7β-HSDH, 7β-hydroxysteroid dehydrogenase; ABCD3, bile acid-acyl transporter 3; ACOX2, acyl-CoA oxidase 2; AKR1D1 and AKR1C4, Δ4–3-oxosteroid-5β-reductase (aldo-keto reductases); AMACR, α-methylacyl-CoA racemase; BAAT: bile acid–CoA:amino acid N-acyltransferase; BSH: bile salt hydrolase; C4, 7α-hydroxy-4-cholesten-3-one; CA, cholic acid; CDCA, chenodeoxycholic acid; Cyp2c70, sterol 6β-hydroxylase; CYP7A1, cholesterol 7α-hydroxylase; CYP7B1, oxysterol 7α-hydroxylase; CYP8B1, sterol 12α-hydroxylase; CYP27A1, sterol 27-hydroxylase; CYP39A1, sterol 7α-hydroxylase; CYP46A1, sterol 24-hydroxylase; DCA, deoxycholic acid; HSD3B7, 3β-hydroxy-Δ5-C27-steroid dehydrogenase; HSD17B4, D-bifunctional protein; LCA, lithocholic acid; MCA, muricholic acid; SCPx, sterol carrier protein x; SLC27A5, long-chain acyl-coenzyme A synthase [also known as bile acid-coenzyme A synthase (BACS)]; UDCA: ursodeoxycholic acid.
Paper: Bile Acids as Metabolic Regulators and Nutrient Sensors. John Y. L. Chiang, et al. Annu Rev Nutr. ;39:175-200. PMC6996089, F1
Pathway figure: Bile acid synthesis pathways
